Pathway figure: miR-34a, MAGE-A genes, and p53 form a positive feedback loop modulating chemosensitivity in cancer cells
Paper: miR-34a confers chemosensitivity through modulation of MAGE-A and p53 in medulloblastoma. Shyamal D. Weeraratne, et al. Neuro Oncol. 2011 Feb;13(2):165-175. PMC3064629, F6
Automatic matches of the figure's words to Homo sapiens gene names (unchecked): MAGEA2, MAGEA12, MAGEA3, MAGEA6

Caption: miR-34a, MAGE-A genes, and p53 form a positive feedback loop modulating chemosensitivity in cancer cells. Diagram depicting the proposed novel positive feedback pathway modulating chemosensitivity in medulloblastoma cells. miR-34a–mediated direct targeting of the MAGE-A genes results in an increase in p53, which in turn acts as a transcriptional activator for miR-34a.
